qad (ZFIN:ZDB-GENE-080317-4)
GO-CAM causal activity model. Organism: Danio rerio.

Annotated activities:
- ZDB-GENE-080317-4 acts causally upstream of or within branching involved in blood vessel morphogenesis [PMID 17531218]